MFAP3: pathway-derived functional interactions
Reactome functional interaction network. Organism: Homo sapiens.

- MFAP3 is functionally linked, without direction, to [same complex, shared input] EFEMP1, EFEMP2, FBLN1, FBLN2, FBLN5, MFAP2, MFAP5.